Xenopus npr1, npr2 and npr3 role in heart, neural crest and cranial placode development
Organism: Xenopus laevis
Type: Gene Ontology causal activity model

Activities:
1. activity of npr3.L [pharmacological assay: PMID 37162198]
   is causally upstream of, positive effect (+) neural crest formation [pharmacological assay: PMID 37162198]

2. activity of npr3.L [pharmacological assay: PMID 37162198]
   is causally upstream of, positive effect (+) otic placode development [pharmacological assay: PMID 37162198]

3. activity of npr3.L [pharmacological assay: PMID 37162198]
   is causally upstream of, positive effect (+) lens placode formation [pharmacological assay: PMID 37162198]

4. activity of npr1.L [pharmacological assay: PMID 37162198]
   is causally upstream of or within heart development [pharmacological assay: PMID 37162198]

5. activity of npr2.L [pharmacological assay: PMID 37162198]
   is causally upstream of or within heart development [pharmacological assay: PMID 37162198]

Gene products: npr1.L, npr2.L, npr3.L